Category: ANK repeat
Organism: Homo sapiens
Source: UniProt keyword, keyword

Members (259):
ABTB1, ABTB2, ABTB3, ACAP1, ACAP2, ACAP3, ACBD6, AGAP1, AGAP11, AGAP2, AGAP3, AGAP4, AGAP5, AGAP6, AGAP7P, AGAP9, ANK1, ANK2, ANK3, ANKAR, ANKDD1A, ANKDD1B, ANKEF1, ANKFN1, ANKFY1, ANKHD1, ANKIB1, ANKK1, ANKLE1, ANKLE2, ANKMY1, ANKMY2, ANKRA2, ANKRD1, ANKRD10, ANKRD11, ANKRD12, ANKRD13A, ANKRD13B, ANKRD13C, ANKRD13D, ANKRD16, ANKRD17, ANKRD18A, ANKRD18B, ANKRD19P, ANKRD2, ANKRD20A1, ANKRD20A2P, ANKRD20A3P
ANKRD20A4P, ANKRD20A5P, ANKRD20A8P, ANKRD22, ANKRD23, ANKRD24, ANKRD26, ANKRD26P1, ANKRD27, ANKRD28, ANKRD29, ANKRD30A, ANKRD30B, ANKRD30BL, ANKRD31, ANKRD33, ANKRD33B, ANKRD34A, ANKRD34B, ANKRD34C, ANKRD35, ANKRD36, ANKRD36B, ANKRD36C, ANKRD37, ANKRD39, ANKRD40, ANKRD42, ANKRD44, ANKRD45, ANKRD46, ANKRD49, ANKRD50, ANKRD52, ANKRD53, ANKRD54, ANKRD55, ANKRD6, ANKRD60, ANKRD61, ANKRD62, ANKRD63, ANKRD65, ANKRD66, ANKRD7, ANKRD9, ANKS1A, ANKS1B, ANKS3, ANKS4B
ANKS6, ANKZF1, ASAP1, ASAP2, ASAP3, ASB1, ASB10, ASB11, ASB12, ASB13, ASB14, ASB15, ASB16, ASB17, ASB18, ASB2, ASB3, ASB4, ASB5, ASB6, ASB7, ASB8, ASB9, ASPG, ASZ1, BANK1, BARD1, BCL3, BCOR, BCORL1, CAMTA1, CAMTA2, CASKIN1, CASKIN2, CDKN2A, CDKN2B, CDKN2C, CDKN2D, CLIP3, CLIP4, CLPB, CTTNBP2, DAPK1, DGKI, DGKZ, DZANK1, EHMT1, EHMT2, ESPN, ESPNL
FANK1, FEM1A, FEM1B, FEM1C, GABPB1, GABPB2, GIT1, GIT2, GLS, GLS2, GPANK1, HACE1, HECTD1, IBTK, ILK, INVS, IQANK1, KANK1, KANK2, KANK3, KANK4, KIDINS220, KRIT1, LRRK1, MIB1, MIB2, MPHOSPH8, MTPN, MYO16, NFKB1, NFKB2, NFKBIA, NFKBIB, NFKBID, NFKBIE, NFKBIL1, NFKBIZ, NOTCH1, NOTCH2, NOTCH3, NOTCH4, NRARP, NUDT12, OSBPL1A, OSTF1, PLA2G6, POTEA, POTEB, POTEB2, POTEB3
POTEC, POTED, POTEE, POTEF, POTEG, POTEH, POTEI, POTEJ, POTEM, PPP1R12A, PPP1R12B, PPP1R12C, PPP1R13B, PPP1R13L, PPP1R16A, PPP1R16B, PPP1R27, PSMD10, RAI14, RFXANK, RIPK4, RNASEL, SHANK1, SHANK2, SHANK3, SLF1, SNCAIP, SOWAHA, SOWAHB, SOWAHC, SOWAHD, TANC1, TANC2, TEX14, TNKS, TNKS2, TNNI3K, TONSL, TP53BP2, TRANK1, TRPA1, TRPC1, TRPC3, TRPC4, TRPC5, TRPC6, TRPC7, TRPV1, TRPV2, TRPV3
TRPV4, TRPV5, TRPV6, UACA, USH1G, YTHDC2, ZDHHC13, ZDHHC17, ZRANB1